Cleft palate, isolated
Organism: Homo sapiens
Source: DisGeNet, disease

Members (41):
1. BHMT2, BNC2, CASK, CBFB, CHUK, COL2A1, DLG1, EGF, FGF10, FGF2, FGF3, FGF7, FGF8, FGF9, FGFR1, FGFR2, FGFR3, FZD4, IRF6, KIF7, MNT, MSX1, MTHFS, MTR, MYC, NEDD4L, NOS3, PDGFRA, PTCH1, RARG, RYK, SATB2, SIM2, SLC19A1, SPRY2, SUMO1, TGFB1, TGFB2, TGFB3, TP63, TYMS